wound healing enabled by il6r Drer
Organism: Danio rerio
Type: Gene Ontology causal activity model
Gene products: il6r

Activities:
1. activity of il6r [mutant phenotype: PMID 33196024]
   is causally upstream of or within step 2 (positive regulation of neutrophil chemotaxis) [mutant phenotype: PMID 33196024]

2. positive regulation of neutrophil chemotaxis
   part of: wound healing [PMID 33196024]